MNXR196810: reaction in the MetaNetX namespace

Reaction: 2 D-glucose + ginsenoside Mx = ginsenoside Rb3 + 2 H2O
Mass and charge balanced.

The same reaction in each source database:
- ModelSEED rxn46553: 2 H2O + ginsenoside Rb3 = 2 D-Glucose + ginsenoside Mx
